Pathway figure: Signaling pathways of diverse types of collagen affecting tumor progression by regulating tumor immunity
Paper: Extracellular matrix dynamics in tumor immunoregulation: from tumor microenvironment to immunotherapy. Qin Hu, et al. J Hematol Oncol. 2025;18(NA). PMC12178005, F4
Automatic matches of the figure's words to Homo sapiens gene names (unchecked): SOX9, CXCL5, CD4, TFAM, DDR1, LAIR1, LAIR2, STAT1, COL3A1

Caption: Signaling pathways of diverse types of collagen affecting tumor progression by regulating tumor immunity. This figure illustrates mechanisms of diverse types of collagen (COL) regulating tumor immunity. The deficiency of COL I can upregulate CXCL5 through SOX9, leading to the recruitment of myeloid-derived suppressor cells (MDSCs) and the suppression of anti-tumor immune response. The interaction between cleaved COL I and DDR1 activates the DDR1/PKCθ/SYK/NF-κB signaling pathway in the PDAC, promoting CXCL5 synthesis. Additionally, DDR1/PYK2/JNK1/c-Jun is another signaling pathway through which cleaved COL I regulating tumor immunity. At the same time, intact COL I exerts the reverse effect. Moreover, an immunosuppressive microenvironment is formed by the activation of the downstream Integrin α3β1/FAK/AKT/ERK signaling pathway. The interaction of COL with LAIR-1, an inhibitory receptor expressed on the surface of immune cells, activates downstream SHP-1, inducing CD8+ T cell exhaustion. LAIR2 inhibits this process. The endotrophin peptide (ETP), a c5 fragment of COL6A3 cleavage, enhances tumor metastasis by inducing TGF-β-dependent epithelial mesenchymal transition. In addition, COL VI ETP increases macrophage recruitment and upregulates inflammatory factors such as IL-6 and TNF-α to promote tumor inflammation. In human models of triple negative breast carcinoma (TNBC) and head and neck cancers, DDR1 maintains tumor cell dormancy through COL III and STAT1. These diverse mechanisms highlight how collagens can exert both pro-tumorigenic and anti-tumorigenic functions
